Curated chemical-gene interactions, Comparative Toxicogenomics Database
Organism: Bos taurus

Interactions in context:
- 3-(6-isobutyl-9-methoxy-1,4-dioxo-1,2,3,4,6,7,12,12a-octahydropyrazino(1',2'-1,6)pyrido(3,4-b)indol-3-yl)propionic acid tert-butyl ester inhibits the reaction [ABCG2 protein polymorphism results in increased export of the compound] (PMID 21821808)
- 3-(6-isobutyl-9-methoxy-1,4-dioxo-1,2,3,4,6,7,12,12a-octahydropyrazino(1',2'-1,6)pyrido(3,4-b)indol-3-yl)propionic acid tert-butyl ester inhibits the reaction [ABCG2 protein results in increased export of the compound] (PMID 21821808)
- [ABCG2 protein polymorphism affects the susceptibility to Ivermectin] which affects the export of the compound (PMID 21821808)
- ABCG2 protein polymorphism results in increased export of the compound (PMID 21821808)
- ABCG2 protein results in increased export of the compound (PMID 21821808)
- Ivermectin inhibits the reaction [ABCG2 protein results in increased export of the compound] (PMID 21821808)

Compound: Mitoxantrone (MeSH D008942)
